MNXR204063: reaction in the MetaNetX namespace

Reaction: 3alpha,12alpha-dihydroxy-7-oxo-5beta-cholanate [side 1] + NADH [side 2] + H(+) [side 1] = cholate [side 1] + NAD(+) [side 2]
Mass and charge balanced. Transport between compartments.
Compounds:
- 3alpha,12alpha-dihydroxy-7-oxo-5beta-cholanate (MNXM1092863; chebi:11893), C24H37O5, charge -1, SMILES C[C@H](CCC(=O)[O-])[C@H]1CC[C@H]2[C@@H]3C(=O)C[C@@H]4C[C@H](O)CC[C@]4(C)[C@H]3C[C@H](O)[C@]12C
- NADH (MNXM10; chebi:57945), C21H27N7O14P2, charge -2, SMILES NC(=O)C1=CN([C@@H]2O[C@H](COP(=O)([O-])OP(=O)([O-])OC[C@H]3O[C@@H](N4C=NC5=C4N=CN=C5N)[C@H](O)[C@@H]3O)[C@@H](O)[C@H]2O)C=CC1
- H(+) (MNXM1; mnx:PROTON), H, charge 1, SMILES [H+]
- cholate (MNXM1371683; chebi:29747), C24H39O5, charge -1, SMILES C[C@H](CCC(=O)[O-])[C@H]1CC[C@H]2[C@@H]3[C@H](O)C[C@@H]4C[C@H](O)CC[C@]4(C)[C@H]3C[C@H](O)[C@]12C
- NAD(+) (MNXM8; chebi:57540), C21H26N7O14P2, charge -1, SMILES NC(=O)C1=CC=C[N+]([C@@H]2O[C@H](COP(=O)([O-])OP(=O)([O-])OC[C@H]3O[C@@H](N4C=NC5=C4N=CN=C5N)[C@H](O)[C@@H]3O)[C@@H](O)[C@H]2O)=C1

The same reaction in each source database:
- VMH 7AHSDHe: Cholate [extracellular] + Nicotinamide adenine dinucleotide [cytosol] => h [cytosol] + Nicotinamide adenine dinucleotide - reduced [cytosol] + 3alpha,12alpha-Dihydroxy-7-oxo-5beta-cholanate [extracellular]
- VMH 7AHSDHepp: Nicotinamide adenine dinucleotide [cytosol] + Cholate [periplasm] => h [cytosol] + Nicotinamide adenine dinucleotide - reduced [cytosol] + 3alpha,12alpha-Dihydroxy-7-oxo-5beta-cholanate [periplasm]
